PRKDC (Homo sapiens): relations recorded in Comparative Toxicogenomics Database
This database curates links between chemicals and genes. Its gene-to-gene pairs are inferred by rule, often only because both genes are linked to the same chemical, so the cited papers may not show a direct effect.

PRKDC changes the state of BID [PMID 18508926]; CASP3 [PMID 18508926]; CHEK2 [PMID 10744722, 10973490, 11025670, 11085506, 11096068, 11390408 and 201 more]; MAPK9; PTK2 [PMID 18508926]; SP1 [PMID 17441964]; TP53 [PMID 1406679, 8327466, 9363941, 9733515, 9744860, 9843217 and 474 more].
PRKDC has its expression controlled by FGF2 [PMID 37664457]; INS [PMID 28628672]; NAT10 [PMID 35877022]; TP53 [PMID 15016801, 32905825].
PRKDC has its state changed by AQP7 [PMID 11972053, 32406909]; AQP9 [PMID 11972053, 19341753, 32406909]; AS3MT [PMID 28537708, 32406909]; ATG5 [PMID 22226932]; CTSL [PMID 23968587, 32406909]; GSTO1 [PMID 16930657, 32406909]; OGA; PNP [PMID 12928150, 19248796, 32406909]; PTK2 [PMID 12393500]; SLCO1B1 [PMID 16479312, 32406909].
PRKDC is affected by (-)-demecolcine [PMID 23649840]; 1-chloro-2,4-dinitrobenzene; 1-nitropyrene [PMID 28633978]; 17beta-estradiol [PMID 15223131, 16514628, 22217510, 23019147, 31614463]; 2,2',4,4'-Tetrabromodiphenyl ether [PMID 22233939, 31675489]; 2,4,6-tribromophenol [PMID 31675489]; 2,4-dibromophenyl 2,4,6-tribromophenyl ether [PMID 31675489]; 3,3',5,5'-tetrabromobisphenol A [PMID 31675489]; 3-Nitrofluoranthene [PMID 28633978]; 3-aminobenzamide [PMID 22226932]; 3-isobutyl-1-methyl-7H-xanthine [PMID 28628672]; 4,4'-sulfonyldiphenol [PMID 34186270]; 4-hydroxynon-2-enal [PMID 12419474]; 5-aza-2'-deoxycytidine [PMID 17630775]; 5-fluorouracil; Aflatoxin B2 alpha [PMID 30157460]; Arsenic [PMID 19818359, 21332098]; Bisphenol B [PMID 34186270]; CH-223191 [PMID 29704546]; Copper [PMID 30911355]; Delta(9)-tetrahydrocannabinol [PMID 29691375]; Enterolactone [PMID 19167446]; FR900359 [PMID 37730182]; Glyphosate [PMID 31295307]; KU-55933 [PMID 23227178].
PRKDC is affected by N(alpha)-methyl-L-tryptophan [PMID 31054353]; N-acetyl-L-cysteine [PMID 31715134]; Resveratrol [PMID 23557933]; Vincristine [PMID 23649840]; acrolein [PMID 32699268]; afimoxifene [PMID 16514628]; all-trans-retinoic acid [PMID 15498508, 33167477]; alpha-pinene [PMID 32699268]; aphidicolin; arecoline [PMID 17682004]; aristolochic acid A [PMID 33212167]; arsenite(3-) [PMID 22366412, 32406909]; atrazine [PMID 22378314]; benzene [PMID 16188086, 20036648]; benzo[a]pyrene [PMID 20064835, 20106945, 21632981, 27901495, 30157460]; benzo[e]pyrene [PMID 30157460]; biphenyl-4-amine [PMID 32905825]; bisphenol A [PMID 15223131, 23227178, 26063408, 27208089, 28628672, 33221593 and 2 more]; bisphenol F [PMID 28628672]; bortezomib [PMID 12393500, 20977926]; bromoacetate [PMID 19753638]; butanal [PMID 26079696]; caffeine [PMID 18158334, 35688186]; capsaicin [PMID 22226932]; casticin [PMID 29098808].
PRKDC is affected by chelator [PMID 30911355]; chromium atom [PMID 18602874]; cisplatin [PMID 25450742, 30871063]; cobalt dichloride [PMID 19320972, 19376846]; coumarin [PMID 35688186]; coumestrol [PMID 19167446]; curcumin [PMID 17596214, 21332098]; deguelin [PMID 22227970]; dexamethasone [PMID 28628672]; dicrotophos [PMID 28302478]; doxorubicin [PMID 21567185, 36634904]; enzyme inhibitor [PMID 23301498]; etoposide [PMID 17441964]; folic acid [PMID 16361273]; fulvestrant [PMID 16514628]; gallic acid [PMID 21887735]; hydrogen peroxide [PMID 21179406]; hydroquinone [PMID 20036648, 23940708]; indometacin [PMID 28628672]; irinotecan [PMID 17441964, 21221710]; ivermectin [PMID 32959892]; lycopene [PMID 16886892]; methapyrilene [PMID 30157460]; motexafin gadolinium [PMID 16357179]; myristicin [PMID 24792648].
PRKDC is affected by nickel atom [PMID 24768652, 25583101]; nickel dichloride [PMID 28472268]; norethisterone acetate [PMID 22217510]; ouabain [PMID 31436044]; ozone [PMID 32699268]; paracetamol [PMID 21420995]; phenol [PMID 20036648, 20096274]; quercetin [PMID 20596804, 25862958]; raloxifene hydrochloride [PMID 16514628]; ribonucleotide; sodium arsenite [PMID 28595984]; tamibarotene [PMID 15498508]; trichostatin A [PMID 24935251]; urethane [PMID 28818685]; usnic acid [PMID 31715134]; valproic acid [PMID 25979313, 29154799]; volatile organic compound [PMID 32699268]; vorinostat [PMID 20531243]; zinc acetate [PMID 16357179].
PRKDC is in a complex with G3BP1; XRCC5 [PMID 1465419, 8422676, 8486698, 9442054, 12519782, 15377652 and 4 more].